EC 2.1.3.3: ornithine carbamoyltransferase

Other names: citrulline phosphorylase; ornithine transcarbamylase; OTC; OTCase
Class: Transferases (EC 2.-.-.-) > Transferring one-carbon groups (EC 2.1.-.-) > Carboxy- and carbamoyltransferases (EC 2.1.3.-)
Reaction catalysed:
- carbamoyl phosphate + L-ornithine = L-citrulline + phosphate + H(+)
Rhea reactions: carbamoyl phosphate + L-ornithine = L-citrulline + phosphate + H(+) (RHEA:19513)
Comments:
- The plant enzyme also catalyzes the reactions of EC 2.1.3.6, EC 2.7.2.2 and EC 3.5.3.12, thus acting as putrescine synthase, converting agmatine and ornithine into putrescine and citrulline respectively.
Cofactors recorded on its proteins: Ni(2+) (1)
Pathways recorded on its proteins:
- Amino-acid biosynthesis; L-arginine biosynthesis; L-arginine from L-ornithine and carbamoyl phosphate (268)
- Amino-acid degradation; L-arginine degradation via ADI pathway; carbamoyl phosphate from L-arginine (127)
- Nitrogen metabolism; urea cycle; L-citrulline from L-ornithine and carbamoyl phosphate (8)

Swiss-Prot proteins (406 in 380 organisms):
- Acidothermus cellulolyticus (strain ATCC 43068 / DSM 8971 / 11B): argF (A0LUC1)
- Acinetobacter baumannii (strain ATCC 17978 / DSM 105126 / CIP 53.77 / LMG 1025 / NCDC KC755 / 5377): argF (A3M663)
- Acinetobacter baumannii (strain AYE): arcB (B0V6G5)
- Acinetobacter baylyi (strain ATCC 33305 / BD413 / ADP1): argF (Q6FCH8)
- Actinobacillus pleuropneumoniae serotype 3 (strain JL03): arcB (B0BQQ2)
- Actinobacillus pleuropneumoniae serotype 5b (strain L20): argF (A3N1W5)
- Actinobacillus pleuropneumoniae serotype 7 (strain AP76): arcB (B3GY96)
- Aeromonas caviae (Aeromonas punctata): arcB (P11726)
- Aeromonas hydrophila subsp. hydrophila (strain ATCC 7966 / DSM 30187 / BCRC 13018 / CCUG 14551 / JCM 1027 / KCTC 2358 / NCIMB 9240 / NCTC 8049): argF (A0KQG4)
- Aeromonas salmonicida (strain A449): argF (A4SHP4)
- Aeropyrum pernix (strain ATCC 700893 / DSM 11879 / JCM 9820 / NBRC 100138 / K1): argF (Q9YAE7)
- Agrobacterium fabrum (strain C58 / ATCC 33970) (Agrobacterium tumefaciens (strain C58)): argF (Q8UI70)
- Akkermansia muciniphila (strain ATCC BAA-835 / DSM 22959 / JCM 33894 / BCRC 81048 / CCUG 64013 / CIP 107961 / Muc): arcB (B2UML6)
- Aliivibrio fischeri (strain ATCC 700601 / ES114) (Vibrio fischeri): argF (Q5E7U4)
- Alkaliphilus metalliredigens (strain QYMF): argF (A6TWW1)
- Anoxybacillus flavithermus (strain DSM 21510 / WK1): argF (B7GM02)
- Aquarana catesbeiana (American bullfrog) (Rana catesbeiana): P31326
- Aquifex aeolicus (strain VF5): argF (O67607)
- Arabidopsis thaliana (Mouse-ear cress): OTC (O50039)
- Archaeoglobus fulgidus (strain ATCC 49558 / DSM 4304 / JCM 9628 / NBRC 100126 / VC-16): argF (O29013)
- Aromatoleum aromaticum (strain DSM 19018 / LMG 30748 / EbN1) (Azoarcus sp. (strain EbN1)): argF (Q5P0Z8)
- Aspergillus nidulans (strain FGSC A4 / ATCC 38163 / CBS 112.46 / NRRL 194 / M139) (Emericella nidulans): argB (P11803)
- Aspergillus niger: argB (P11066)
- Aspergillus terreus: arg1 (P0C2P2)
- Aspergillus terreus (strain NIH 2624 / FGSC A1156): arg1 (P0C2P3)
- Avibacterium paragallinarum (Haemophilus gallinarum): arcB (Q9ZIX8)
- Azoarcus olearius: arcB (A1K7J9)
- Bacillus anthracis: argF (Q81M99)
- Bacillus anthracis (strain A0248): arcB (C3P7R4)
- Bacillus anthracis (strain CDC 684 / NRRL 3495): arcB (C3LJQ5)
- Bacillus cereus (strain 03BB102): arcB (C1ER02)
- Bacillus cereus (strain AH187): arcB (B7HNP5)
- Bacillus cereus (strain ATCC 10987 / NRS 248): arcB (Q73E86), argF (Q731G7)
- Bacillus cereus (strain ATCC 14579 / DSM 31 / CCUG 7414 / JCM 2152 / NBRC 15305 / NCIMB 9373 / NCTC 2599 / NRRL B-3711): arcB (Q81II0), argF (Q818W3)
- Bacillus cereus (strain Q1): arcB (B9IXC5)
- Bacillus cereus (strain ZK / E33L): argF (Q635F4)
- Bacillus licheniformis (strain ATCC 14580 / DSM 13 / JCM 2505 / CCUG 7422 / NBRC 12200 / NCIMB 9375 / NCTC 10341 / NRRL NRS-1264 / Gibson 46): arcB (O86132)
- Bacillus subtilis (strain 168): argF (P18186)
- Bacillus thuringiensis subsp. konkukian (strain 97-27): arcB (Q6HP28), argF (Q6HE32)
- Bifidobacterium longum (strain NCC 2705): argF (P59778)
- Bifidobacterium longum subsp. infantis (strain ATCC 15697 / DSM 20088 / JCM 1222 / NCTC 11817 / S12): arcB (B7GTP2)
- Blochmanniella floridana: Bfl032 (Q7VQT3)
- Bordetella avium (strain 197N): argF (Q2KZD0)
- Bordetella bronchiseptica (strain ATCC BAA-588 / NCTC 13252 / RB50) (Alcaligenes bronchisepticus): argF (Q7WKW6)
- Bordetella parapertussis (strain 12822 / ATCC BAA-587 / NCTC 13253): argF (Q7W7H7)
- Bordetella pertussis (strain Tohama I / ATCC BAA-589 / NCTC 13251): argF (Q7VTJ8)
- Borrelia garinii subsp. bavariensis (strain ATCC BAA-2496 / DSM 23469 / PBi) (Borreliella bavariensis): arcB (Q65ZT0)
- Borreliella afzelii (Borrelia afzelii): arcB (O51897)
- Borreliella afzelii (strain PKo) (Borrelia afzelii): arcB (Q0SM07)
- Borreliella burgdorferi (strain ATCC 35210 / DSM 4680 / CIP 102532 / B31) (Borrelia burgdorferi): arcB (O51782)
- Borreliella burgdorferi (strain ZS7) (Borrelia burgdorferi): arcB (B7J0T6)
- Bos taurus (Bovine): OTC (Q9N1U7)
- Bradyrhizobium diazoefficiens (strain JCM 10833 / BCRC 13528 / IAM 13628 / NBRC 14792 / USDA 110): argF (Q89VE8)
- Brucella abortus (strain 2308): arcB (Q2YPH2)
- Brucella abortus biovar 1 (strain 9-941): argF (Q57F56)
- Brucella melitensis biotype 1 (strain ATCC 23456 / CCUG 17765 / NCTC 10094 / 16M): argF (Q8YFA2)
- Brucella ovis (strain ATCC 25840 / 63/290 / NCTC 10512): argF (A5VNP2)
- Brucella suis biovar 1 (strain 1330): argF (Q8G2L7)
- Buchnera aphidicola subsp. Acyrthosiphon pisum (strain 5A): arcB (B8D9F3)
- Buchnera aphidicola subsp. Acyrthosiphon pisum (strain APS) (Acyrthosiphon pisum symbiotic bacterium): argI (P57449)
- Buchnera aphidicola subsp. Acyrthosiphon pisum (strain Tuc7): arcB (B8D7Q5)
- Buchnera aphidicola subsp. Baizongia pistaciae (strain Bp): argI (Q89AG1)
- Buchnera aphidicola subsp. Schizaphis graminum (strain Sg): argI (P59100)
- Burkholderia cenocepacia (strain ATCC BAA-245 / DSM 16553 / LMG 16656 / NCTC 13227 / J2315 / CF5610) (Burkholderia cepacia (strain J2315)): arcB (B4E9G6)
- Burkholderia cenocepacia (strain HI2424): argF (A0K9X6)
- Burkholderia lata (strain ATCC 17760 / DSM 23089 / LMG 22485 / NCIMB 9086 / R18194 / 383): argF (Q39DI7)
- Burkholderia mallei (strain ATCC 23344): arcB (Q62KD8), argF (Q62M76)
- Burkholderia orbicola (strain AU 1054): argF (Q1BU60)
- Burkholderia pseudomallei (strain K96243): arcB (Q63U72), argF (Q63WM2)
- Caldanaerobacter subterraneus subsp. tengcongensis (strain DSM 15242 / JCM 11007 / NBRC 100824 / MB4) (Thermoanaerobacter tengcongensis): argF (Q8RCA4)
- Caldicellulosiruptor saccharolyticus (strain ATCC 43494 / DSM 8903 / Tp8T 6331): argF (A4XLM2)
- Campylobacter concisus (strain 13826): arcB (A7ZCL8)
- Campylobacter curvus (strain 525.92): arcB (A7GZL8)
- Campylobacter fetus subsp. fetus (strain 82-40): argF (A0RR73)
- Campylobacter hominis (strain ATCC BAA-381 / DSM 21671 / CCUG 45161 / LMG 19568 / NCTC 13146 / CH001A): argF (A7I3W8)
- Campylobacter jejuni (strain RM1221): argF (Q5HUG8)
- Campylobacter jejuni subsp. doylei (strain ATCC BAA-1458 / RM4099 / 269.97): arcB (A7H345)
- Campylobacter jejuni subsp. jejuni serotype O:2 (strain ATCC 700819 / NCTC 11168): argF (Q9PNU6)
- Campylobacter jejuni subsp. jejuni serotype O:23/36 (strain 81-176): argF (A1VZY2)
- Campylobacter jejuni subsp. jejuni serotype O:6 (strain 81116 / NCTC 11828): arcB (A8FM43)
- Carboxydothermus hydrogenoformans (strain ATCC BAA-161 / DSM 6008 / Z-2901): argF (Q3A9W4)
- Caulobacter vibrioides (strain ATCC 19089 / CIP 103742 / CB 15) (Caulobacter crescentus): argF (Q9A653)
- Cenarchaeum symbiosum (strain A): argF (A0RUE9)
- Cereibacter sphaeroides (strain ATCC 17023 / DSM 158 / JCM 6121 / CCUG 31486 / LMG 2827 / NBRC 12203 / NCIMB 8253 / ATH 2.4.1.) (Rhodobacter sphaeroides): argF (Q3J4X5)
- Cereibacter sphaeroides (strain ATCC 17029 / ATH 2.4.9) (Rhodobacter sphaeroides): argF (A3PHL6)
- Cereibacter sphaeroides (strain KD131 / KCTC 12085) (Rhodobacter sphaeroides): arcB (B9KMW0)
- Chlorobaculum tepidum (strain ATCC 49652 / DSM 12025 / NBRC 103806 / TLS) (Chlorobium tepidum): argF (Q8KDE2)
- Chromobacterium violaceum (strain ATCC 12472 / DSM 30191 / JCM 1249 / CCUG 213 / NBRC 12614 / NCIMB 9131 / NCTC 9757 / MK): arcB (Q7NRK0), argF (Q7NWJ6)
- Chromohalobacter israelensis (strain ATCC BAA-138 / DSM 3043 / CIP 106854 / NCIMB 13768 / 1H11) (Chromohalobacter salexigens): argF (Q1QVM7)
- Clavibacter michiganensis subsp. michiganensis (strain NCPPB 382): argF (A5CSJ2)
- Clavibacter sepedonicus (Clavibacter michiganensis subsp. sepedonicus): argF (B0RHD4)
- Clostridium acetobutylicum (strain ATCC 824 / DSM 792 / JCM 1419 / IAM 19013 / LMG 5710 / NBRC 13948 / NRRL B-527 / VKM B-1787 / 2291 / W): argF (Q97M82)
- Clostridium botulinum (strain 657 / Type Ba4): arcB (C3L179)
- Clostridium botulinum (strain ATCC 19397 / Type A): arcB (A7FWM4)
- Clostridium botulinum (strain Hall / ATCC 3502 / NCTC 13319 / Type A): arcB (A5I524)
- Clostridium botulinum (strain Kyoto / Type A2): arcB (C1FTE9)
- Clostridium botulinum (strain Langeland / NCTC 10281 / Type F): arcB (A7GGI0)
- Clostridium botulinum (strain Loch Maree / Type A3): arcB (B1KXQ3)
- Clostridium botulinum (strain Okra / Type B1): arcB (B1IJJ6)
- Clostridium perfringens (strain 13 / Type A): arcB (P0C2E4)
- Clostridium perfringens (strain ATCC 13124 / DSM 756 / JCM 1290 / NCIMB 6125 / NCTC 8237 / Type A): arcB (Q0TUR4)
- Clostridium perfringens (strain SM101 / Type A): arcB (Q0SWK5)
- Coccidioides immitis (strain RS) (Valley fever fungus): CIMG_04084 (P0CL21)
- Corynebacterium diphtheriae (strain ATCC 700971 / NCTC 13129 / Biotype gravis): argF (Q6NHG6)
- Corynebacterium efficiens (strain DSM 44549 / YS-314 / AJ 12310 / JCM 11189 / NBRC 100395): argF (Q8FTN1)
- Corynebacterium glutamicum (strain ATCC 13032 / DSM 20300 / JCM 1318 / BCRC 11384 / CCUG 27702 / LMG 3730 / NBRC 12168 / NCIMB 10025 / NRRL B-2784 / 534): argF (Q59283)
- Cupriavidus metallidurans (strain ATCC 43123 / DSM 2839 / NBRC 102507 / CH34) (Ralstonia metallidurans): argF (Q1LJA1)
- Cupriavidus pinatubonensis (strain JMP 134 / LMG 1197) (Cupriavidus necator (strain JMP 134)): argF (Q46XK9)
- Cupriavidus taiwanensis (strain DSM 17343 / BCRC 17206 / CCUG 44338 / CIP 107171 / LMG 19424 / R1) (Ralstonia taiwanensis (strain LMG 19424)): arcB (B3R6D6)
- Cutibacterium acnes (strain DSM 16379 / KPA171202) (Propionibacterium acnes): argF (Q6AA77)
- Dechloromonas aromatica (strain RCB): argF (Q47BL9)
- Deinococcus radiodurans (strain ATCC 13939 / DSM 20539 / JCM 16871 / CCUG 27074 / LMG 4051 / NBRC 15346 / NCIMB 9279 / VKM B-1422 / R1): argF (Q9RY70)
- Desulfotalea psychrophila (strain LSv54 / DSM 12343): argF (Q6AR58)
- Ectopseudomonas mendocina (Pseudomonas mendocina): arcB (Q936V7)
- Enterococcus faecalis (strain ATCC 700802 / V583): arcB (Q839Q5)
- Erwinia tasmaniensis (strain DSM 17950 / CFBP 7177 / CIP 109463 / NCPPB 4357 / Et1/99): argI (B2VL36)
- Escherichia coli (strain 55989 / EAEC): argI (B7LCW4)
- Escherichia coli (strain ATCC 8739 / DSM 1576 / NBRC 3972 / NCIMB 8545 / WDCM 00012 / Crooks): argI (B1ISV4)
- Escherichia coli (strain K12): argI (P04391), argF (P06960)
- Escherichia coli O139:H28 (strain E24377A / ETEC): argI (A7ZVD3)
- Escherichia coli O157:H7: argI (Q8XCB8)
- Escherichia coli O17:K52:H18 (strain UMN026 / ExPEC): argI (B7NGI6)
- Escherichia coli O45:K1 (strain S88 / ExPEC): argI (B7MLQ9)
- Escherichia coli O6:H1 (strain CFT073 / ATCC 700928 / UPEC): arcB (Q8FAE1), argI (Q8FAD6)
- Escherichia coli O6:K15:H31 (strain 536 / UPEC): argI (Q0T9E0)
- Escherichia coli O8 (strain IAI1): argI (B7M9L3)
- Escherichia coli O9:H4 (strain HS): argI (A8A810)
- Gallus gallus (Chicken): OTC (Q9YHY9)
- Geobacillus stearothermophilus (Bacillus stearothermophilus): argF (Q9ZB62)
- Geobacter metallireducens (strain ATCC 53774 / DSM 7210 / GS-15): argF (Q39Z73)
- Geobacter sulfurreducens (strain ATCC 51573 / DSM 12127 / PCA): argF (Q74GU2)
- Gloeobacter violaceus (strain ATCC 29082 / PCC 7421): argF (Q7NGR7)
- Haemophilus ducreyi (strain 35000HP / ATCC 700724): argF (Q7VP68)
- Haemophilus influenzae (strain ATCC 51907 / DSM 11121 / KW20 / Rd): arcB (P44770)
- Haemophilus influenzae (strain PittGG): arcB (A5UHA3)
- Halalkalibacterium halodurans (strain ATCC BAA-125 / DSM 18197 / FERM 7344 / JCM 9153 / C-125) (Bacillus halodurans): argF (Q9K8V8)
- Halobacterium salinarum (strain ATCC 700922 / JCM 11081 / NRC-1) (Halobacterium halobium): arcB (Q48296)
- Haloquadratum walsbyi (strain DSM 16790 / HBSQ001): arcB (Q18E28)
- Halorhodospira halophila (strain DSM 244 / SL1) (Ectothiorhodospira halophila (strain DSM 244 / SL1)): argF (A1WUZ6)
- Helicobacter hepaticus (strain ATCC 51449 / 3B1): argF (Q7VHJ0)
- Herminiimonas arsenicoxydans: argF (A4G3H2)
- Homo sapiens (Human): OTC (P00480)
- Hydrogenovibrio crunogenus (strain DSM 25203 / XCL-2) (Thiomicrospira crunogena): argF (Q31I95)
- Hyperthermus butylicus (strain DSM 5456 / JCM 9403 / PLM1-5): argF (A2BM26)
- Hyphomonas neptunium (strain ATCC 15444): argF (Q0C4M2)
- Ignicoccus hospitalis (strain KIN4/I / DSM 18386 / JCM 14125): arcB (A8ACB1)
- Lactiplantibacillus plantarum (strain ATCC BAA-793 / NCIMB 8826 / WCFS1) (Lactobacillus plantarum): argF (O08322)
- Lactococcus lactis subsp. cremoris (Streptococcus cremoris): arcB (P0C2U1)
- Lactococcus lactis subsp. cremoris (strain MG1363): arcB (Q9K575)
- Lactococcus lactis subsp. lactis (strain IL1403) (Streptococcus lactis): arcB (P0C2U0), argF (Q9CHD1)
- Latilactobacillus sakei (Lactobacillus sakei): arcB (O53089)
- Leifsonia xyli subsp. xyli (strain CTCB07): argF (Q6AGC9)
- Lentilactobacillus hilgardii (Lactobacillus hilgardii): arcB (Q8G998)
- Leptospira interrogans serogroup Icterohaemorrhagiae serovar Lai (strain 56601): argF (Q8F2D1)
- Leptospira interrogans serogroup Icterohaemorrhagiae serovar copenhageni (strain Fiocruz L1-130): argF (Q72T26)
- Levilactobacillus brevis (strain ATCC 367 / BCRC 12310 / CIP 105137 / JCM 1170 / LMG 11437 / NCIMB 947 / NCTC 947) (Lactobacillus brevis): arcB (Q03NY9)
- Limosilactobacillus reuteri (strain DSM 20016) (Lactobacillus reuteri): arcB (A5VIM0)
- Limosilactobacillus reuteri subsp. reuteri (strain JCM 1112) (Lactobacillus reuteri): arcB (B2G653)
- Listeria innocua serovar 6a (strain ATCC BAA-680 / CLIP 11262): argF (Q92BC1)
- Listeria monocytogenes serotype 4a (strain HCC23): arcB (B8DHF4)
- Listeria monocytogenes serotype 4b (strain F2365): argF (Q71Z80)
- Listeria monocytogenes serovar 1/2a (strain ATCC BAA-679 / EGD-e): argF (Q8Y6U5)
- Malacoplasma penetrans (strain HF-2) (Mycoplasma penetrans): arcB (Q8EVF5)
- Mannheimia succiniciproducens (strain KCTC 0769BP / MBEL55E): argF (Q65TN0)
- Marinobacter nauticus (strain ATCC 700491 / DSM 11845 / VT8) (Marinobacter aquaeolei): argF (A1U324)
- Mesorhizobium japonicum (strain LMG 29417 / CECT 9101 / MAFF 303099) (Mesorhizobium loti (strain MAFF 303099)): argF (Q98BB6)
- Methanobrevibacter smithii (strain ATCC 35061 / DSM 861 / OCM 144 / PS): argF (A5UMK3)
- Methanocaldococcus jannaschii (strain ATCC 43067 / DSM 2661 / JAL-1 / JCM 10045 / NBRC 100440) (Methanococcus jannaschii): argF (Q58291)
- Methanococcus aeolicus (strain ATCC BAA-1280 / DSM 17508 / OCM 812 / Nankai-3): argF (A6UTW9)
- Methanococcus maripaludis (strain C5 / ATCC BAA-1333): argF (A4FYS5)
- Methanococcus maripaludis (strain C7 / ATCC BAA-1331): argF (A6VJK4)
- Methanococcus maripaludis (strain DSM 14266 / JCM 13030 / NBRC 101832 / S2 / LL): argF (Q6LZS1)
- Methanococcus vannielii (strain ATCC 35089 / DSM 1224 / JCM 13029 / OCM 148 / SB): argF (A6UNM1)
- Methanocorpusculum labreanum (strain ATCC 43576 / DSM 4855 / Z): argF (A2SQ85)
- Methanoculleus marisnigri (strain ATCC 35101 / DSM 1498 / JR1): argF (A3CU82)
- Methanopyrus kandleri (strain AV19 / DSM 6324 / JCM 9639 / NBRC 100938): argF (Q8TWG4)
- Methanosarcina acetivorans (strain ATCC 35395 / DSM 2834 / JCM 12185 / C2A): argF (Q8TKT5)
- Methanosarcina barkeri (strain Fusaro / DSM 804): argF (Q465R0)
- Methanosarcina mazei (strain ATCC BAA-159 / DSM 3647 / Goe1 / Go1 / JCM 11833 / OCM 88) (Methanosarcina frisia): argF (Q8Q0J1)
- Methanosphaera stadtmanae (strain ATCC 43021 / DSM 3091 / JCM 11832 / MCB-3): argF (Q2NI83)
- Methanospirillum hungatei JF-1 (strain ATCC 27890 / DSM 864 / NBRC 100397 / JF-1): argF (Q2FPP7)
- Methanothermobacter thermautotrophicus (strain ATCC 29096 / DSM 1053 / JCM 10044 / NBRC 100330 / Delta H) (Methanobacterium thermoautotrophicum): argF (O27495)
- Methylobacillus flagellatus (strain ATCC 51484 / DSM 6875 / VKM B-1610 / KT): argF (Q1H0L0)
- Methylococcus capsulatus (strain ATCC 33009 / NCIMB 11132 / Bath): argF (Q606D8)
- Moritella abyssi: argF (Q9K4Y9)
- Moritella profunda: argF (Q9K4Z4)
- Mus musculus (Mouse): Otc (P11725)
- Mycobacterium avium (strain 104): argF (A0QHB0)
- Mycobacterium bovis (strain ATCC BAA-935 / AF2122/97): argF (P0A5M9)
- Mycobacterium bovis (strain BCG / Pasteur 1173P2): argF (A1KJ73)
- Mycobacterium leprae (strain TN): argF (Q9CC11)
- Mycobacterium tuberculosis (strain ATCC 25177 / H37Ra): argF (A5U313)
- Mycobacterium tuberculosis (strain ATCC 25618 / H37Rv): argF (P9WIT9)
- Mycobacterium tuberculosis (strain CDC 1551 / Oshkosh): argF (P9WIT8)
- Mycobacterium ulcerans (strain Agy99): argF (A0PP77)
- Mycolicibacterium gilvum (strain PYR-GCK) (Mycobacterium gilvum (strain PYR-GCK)): argF (A4T9W6)
- Mycolicibacterium paratuberculosis (strain ATCC BAA-968 / K-10) (Mycobacterium paratuberculosis): argF (Q740I5)
- Mycolicibacterium smegmatis (strain ATCC 700084 / mc(2)155) (Mycobacterium smegmatis): argF (A0QYS8)
- Mycoplasma capricolum subsp. capripneumoniae: arcB (P59779)
- Mycoplasmoides pneumoniae (strain ATCC 29342 / M129 / Subtype 1) (Mycoplasma pneumoniae): arcB (P75473)
- Neisseria animalis: argF (O86376)
- Neisseria cinerea: argF (Q01322)
- Neisseria elongata: argF (Q9R3D1)
- Neisseria flava: argF (O86385)
- Neisseria flavescens: argF (Q01323)
- Neisseria gonorrhoeae: argF (P21302)
- Neisseria gonorrhoeae (strain ATCC 700825 / FA 1090): argF (Q5F7E6)
- Neisseria lactamica: argF (Q01324)
- Neisseria meningitidis: argF (Q01325)
- Neisseria meningitidis serogroup A / serotype 4A (strain DSM 15465 / Z2491): argF (Q9JTI4)
- Neisseria meningitidis serogroup B (strain ATCC BAA-335 / MC58): argF (P0DH57)
- Neisseria meningitidis serogroup B / serotype 15 (strain H44/76): argF (E6N013)
- Neisseria meningitidis serogroup C / serotype 2a (strain ATCC 700532 / DSM 15464 / FAM18): argF (A1KUZ7)
- Neisseria mucosa: argF (Q01326)
- Neisseria perflava: argF (O86404)
- Neisseria pharyngis: argF (O86408)
- Neisseria polysaccharea: argF (Q01327)
- Neisseria sicca: argF (O86412)
- Neisseria subflava: argF (O86415)
- Nitratidesulfovibrio vulgaris (strain ATCC 29579 / DSM 644 / CCUG 34227 / NCIMB 8303 / VKM B-1760 / Hildenborough) (Desulfovibrio vulgaris): argF (Q72D35)
- Nitratidesulfovibrio vulgaris (strain DP4) (Desulfovibrio vulgaris): argF (A1VEP9)
- Nitratiruptor sp. (strain SB155-2): argF (A6Q1W6)
- Nitrobacter hamburgensis (strain DSM 10229 / NCIMB 13809 / X14): argF (Q1QQG6)
- Nitrobacter winogradskyi (strain ATCC 25391 / DSM 10237 / CIP 104748 / NCIMB 11846 / Nb-255): argF (Q3SVB0)
- Nitrosococcus oceani (strain ATCC 19707 / BCRC 17464 / JCM 30415 / NCIMB 11848 / C-107): argF (Q3J8G0)
- Nitrosomonas europaea (strain ATCC 19718 / CIP 103999 / KCTC 2705 / NBRC 14298): argF (Q82UP4)
- Nitrosomonas eutropha (strain DSM 101675 / C91 / Nm57): argF (Q0AEE3)
- Nostoc punctiforme (strain ATCC 29133 / PCC 73102): argF (O87319)
- Nostoc sp. (strain PCC 7120 / SAG 25.82 / UTEX 2576): argF (Q8YMM6)
- Novosphingobium aromaticivorans (strain ATCC 700278 / DSM 12444 / CCUG 56034 / CIP 105152 / NBRC 16084 / F199): argF (Q2G3J8)
- Oceanobacillus iheyensis (strain DSM 14371 / CIP 107618 / JCM 11309 / KCTC 3954 / HTE831): argF (Q8ET05)
- Oenococcus oeni (Leuconostoc oenos): arcB (Q8VW55)
- Oleidesulfovibrio alaskensis (strain ATCC BAA-1058 / DSM 17464 / G20) (Desulfovibrio alaskensis): argF (Q30YB7)
- Ovis aries (Sheep): OTC (P84010)
- Pachysolen tannophilus (Yeast): OTC (P14995)
- Paracidovorax citrulli (strain AAC00-1) (Acidovorax citrulli): argF (A1TLB7)
- Paracoccus denitrificans (strain Pd 1222): argF (A1B3N7)
- Parafrankia sp. (strain EAN1pec): argF (A8LE44)
- Parasynechococcus marenigrum (strain WH8102): argF (Q7U5V5)
- Pasteurella multocida (strain Pm70): argF (P57876)
- Pectobacterium atrosepticum (strain SCRI 1043 / ATCC BAA-672) (Erwinia carotovora subsp. atroseptica): argI (Q6DA71)
- Pediococcus pentosaceus (strain ATCC 25745 / CCUG 21536 / LMG 10740 / 183-1w): arcB (Q03DS0)
- Pelobacter propionicus (strain DSM 2379 / NBRC 103807 / OttBd1): argF (A1ATU5)
- Photobacterium profundum (strain SS9): arcB (Q6LUW9), argF (Q6LG09)
- Photorhabdus laumondii subsp. laumondii (strain DSM 15139 / CIP 105565 / TT01) (Photorhabdus luminescens subsp. laumondii): argI (Q7MZ18)
- Picrophilus torridus (strain ATCC 700027 / DSM 9790 / JCM 10055 / NBRC 100828 / KAW 2/3): argF (Q6L135)
- Pisum sativum (Garden pea) (Lathyrus oleraceus): ARGF (Q43814)
- Prochlorococcus marinus (strain MIT 9312): argF (Q319M8)
- Prochlorococcus marinus (strain MIT 9313): argF (Q7V8G9)
- Prochlorococcus marinus (strain SARG / CCMP1375 / SS120): argF (Q7VAW6)
- Prochlorococcus marinus subsp. pastoris (strain CCMP1986 / NIES-2087 / MED4): argF (Q7V0J3)
- Pseudomonas aeruginosa (strain ATCC 15692 / DSM 22644 / CIP 104116 / JCM 14847 / LMG 12228 / 1C / PRS 101 / PAO1): argF (P11724), arcB (P08308)
- Pseudomonas putida (Arthrobacter siderocapsulatus): arcB (P11727)
- Pseudomonas putida (strain ATCC 47054 / DSM 6125 / CFBP 8728 / NCIMB 11950 / KT2440): arcB (Q88P53), argF (Q88NX4)
- Pseudomonas savastanoi pv. phaseolicola (Pseudomonas syringae pv. phaseolicola): argF (Q02047), argK (P68747)
- Pseudomonas syringae pv. actinidiae: argK (P68746)
- Pseudomonas syringae pv. tomato (strain ATCC BAA-871 / DC3000): argF (Q87XL4)
- Pseudothermotoga lettingae (strain ATCC BAA-301 / DSM 14385 / NBRC 107922 / TMO) (Thermotoga lettingae): argF (A8F7Z9)
- Psychrobacter arcticus (strain DSM 17307 / VKM B-2377 / 273-4): argF (Q4FT48)
- Psychrobacter cryohalolentis (strain ATCC BAA-1226 / DSM 17306 / VKM B-2378 / K5): argF (Q1QAR3)
- Psychrobacter sp. (strain PRwf-1): argF (A5WDJ2)
- Pyrobaculum aerophilum (strain ATCC 51768 / DSM 7523 / JCM 9630 / CIP 104966 / NBRC 100827 / IM2): argF (Q8ZW40)
- Pyrobaculum calidifontis (strain DSM 21063 / JCM 11548 / VA1): argF (A3MWJ5)
- Pyrobaculum islandicum (strain DSM 4184 / JCM 9189 / GEO3): argF (A1RVH4)
- Pyrococcus abyssi (strain GE5 / Orsay): argF (O93656)
- Pyrococcus furiosus (strain ATCC 43587 / DSM 3638 / JCM 8422 / Vc1): argF (Q51742)
- Pyrococcus horikoshii (strain ATCC 700860 / DSM 12428 / JCM 9974 / NBRC 100139 / OT-3): argF (O58457)
- Ralstonia nicotianae (strain ATCC BAA-1114 / GMI1000) (Ralstonia solanacearum): argF (Q8XWC0)
- Ralstonia pickettii (strain 12J): arcB (B2UBA4)
- Rattus norvegicus (Rat): Otc (P00481)
- Renibacterium salmoninarum (strain ATCC 33209 / DSM 20767 / JCM 11484 / NBRC 15589 / NCIMB 2235): argF (A9WQ88)
- Rhizobium etli: arcB (O31018)
- Rhizobium johnstonii (strain DSM 114642 / LMG 32736 / 3841) (Rhizobium leguminosarum bv. viciae): argF (Q1MLV9)
- Rhizobium meliloti (strain 1021) (Ensifer meliloti) (Sinorhizobium meliloti): arcB (Q92ZT1), argF (Q92S99)
- Rhizorhabdus wittichii (strain DSM 6014 / CCUG 31198 / JCM 15750 / NBRC 105917 / EY 4224 / RW1) (Sphingomonas wittichii): argF (A5V656)
- Rhodococcus jostii (strain RHA1): argF (Q0SI56)
- Rhodococcus opacus (strain B4): arcB (C1ASZ8)
- Rhodopirellula baltica (strain DSM 10527 / NCIMB 13988 / SH1): argF (Q7UQZ6)
- Rhodopseudomonas palustris (strain ATCC BAA-98 / CGA009): argF (Q6N0J0)
- Rhodopseudomonas palustris (strain BisA53): argF (Q07GY2)
- Roseobacter denitrificans (strain ATCC 33942 / OCh 114) (Erythrobacter sp. (strain OCh 114)) (Roseobacter denitrificans): argF (Q169P2)
- Ruegeria pomeroyi (strain ATCC 700808 / DSM 15171 / DSS-3) (Silicibacter pomeroyi): argF (Q5LUT9)
- Ruegeria sp. (strain TM1040) (Silicibacter sp.): argF (Q1GIW7)
- Ruthia magnifica subsp. Calyptogena magnifica: argF (A1AWA3)
- Saccharolobus solfataricus (strain ATCC 35092 / DSM 1617 / JCM 11322 / P2) (Sulfolobus solfataricus): argF (Q97ZM1)
- Saccharomyces cerevisiae (strain ATCC 204508 / S288c) (Baker's yeast): ARG3 (P05150)
- Salmonella typhi: arcB (Q8Z127), argI (Q8Z123)
- Salmonella typhimurium (strain LT2 / SGSC1412 / ATCC 700720): arcB (Q8ZK35), argI (Q08016)
- Schizosaccharomyces pombe (strain 972 / ATCC 24843) (Fission yeast): arg3 (P31317)
- Shewanella oneidensis (strain ATCC 700550 / JCM 31522 / CIP 106686 / LMG 19005 / NCIMB 14063 / MR-1): argF (Q8EK29)
- Shigella boydii serotype 4 (strain Sb227): argI (Q31TJ4)
- Shigella dysenteriae serotype 1 (strain Sd197): argI (Q328S8)
- Shigella flexneri: argI (Q83IM2)
- Shigella flexneri serotype 5b (strain 8401): argI (Q0SXJ4)
- Shigella sonnei (strain Ss046): argI (Q3YU98)
- Sorangium cellulosum (strain So ce56) (Polyangium cellulosum (strain So ce56)): argF (A9ERU2)
- Staphylococcus aureus: argF (P0C6P3)
- Staphylococcus aureus (strain COL): arcB (Q5HCR3), argF (Q5HGR3)
- Staphylococcus aureus (strain MRSA252): arcB (Q6GDG8), argF (Q6GHR7)
- Staphylococcus aureus (strain MSSA476): arcB (Q6G640), argF (Q6GA45)
- Staphylococcus aureus (strain MW2): arcB (Q8NUK8), argF (Q8NX44)
- Staphylococcus aureus (strain Mu50 / ATCC 700699): arcB (P65601), argF (P0A099)
- Staphylococcus aureus (strain N315): arcB (P65602), argF (P99073)
- Staphylococcus aureus (strain Newman): argF (A6QG68)
- Staphylococcus epidermidis: argF (P0C0N0)
- Staphylococcus epidermidis (strain ATCC 12228 / FDA PCI 1200): arcB1 (Q8CU41), arcB2 (Q8CMW2), argF (P0C0N1)
- Staphylococcus haemolyticus (strain JCSC1435): argF (Q4L9V8)
- Staphylothermus marinus (strain ATCC 43588 / DSM 3639 / JCM 9404 / F1): arcB (A3DL27)
- Streptococcus agalactiae: arcB (Q8RP83)
- Streptococcus agalactiae serotype III (strain NEM316): arcB1 (P65603), arcB2 (P65605)
- Streptococcus agalactiae serotype V (strain ATCC BAA-611 / 2603 V/R): arcB1 (P65604), arcB2 (P65606)
- Streptococcus equi subsp. equi (strain 4047): arcB (C0MBK6)
- Streptococcus equi subsp. zooepidemicus (strain H70): arcB (C0MD77)
- Streptococcus equi subsp. zooepidemicus (strain MGCS10565): arcB (B4U1S2)
- Streptococcus gordonii (strain Challis / ATCC 35105 / BCRC 15272 / CH1 / DL1 / V288): arcB (Q8GND4)
- Streptococcus mutans serotype c (strain ATCC 700610 / UA159): argF (Q8DVC9)
- Streptococcus pneumoniae (strain 70585): arcB (C1CAZ4)
- Streptococcus pneumoniae (strain ATCC 700669 / Spain 23F-1): arcB (B8ZPY8)
- Streptococcus pneumoniae (strain ATCC BAA-255 / R6): arcB (P65608)
- Streptococcus pneumoniae (strain CGSP14): arcB (B2INH0)
- Streptococcus pneumoniae (strain Hungary19A-6): arcB (B1I9W1)
- Streptococcus pneumoniae (strain JJA): arcB (C1CHE7)
- Streptococcus pneumoniae (strain Taiwan19F-14): arcB (C1CU67)
- Streptococcus pneumoniae serotype 19F (strain G54): arcB (B5E3F8)
- Streptococcus pneumoniae serotype 2 (strain D39 / NCTC 7466): arcB (Q04I25)
- Streptococcus pneumoniae serotype 4 (strain ATCC BAA-334 / TIGR4): arcB (P65607)
- Streptococcus pyogenes: arcB (P0C0C9)
- Streptococcus pyogenes serotype M1: arcB (P0C0D0)
- Streptococcus pyogenes serotype M12 (strain MGAS2096): arcB (Q1JAR4)
- Streptococcus pyogenes serotype M12 (strain MGAS9429): arcB (Q1JKW5)
- Streptococcus pyogenes serotype M18 (strain MGAS8232): arcB (P65610)
- Streptococcus pyogenes serotype M2 (strain MGAS10270): arcB (Q1JFZ1)
- Streptococcus pyogenes serotype M3 (strain ATCC BAA-595 / MGAS315): arcB (P0DC82)
- Streptococcus pyogenes serotype M3 (strain SSI-1): arcB (P0DC83)
- Streptococcus pyogenes serotype M4 (strain MGAS10750): arcB (Q1J5Q6)
- Streptococcus pyogenes serotype M49 (strain NZ131): arcB (B5XMC1)
- Streptococcus pyogenes serotype M5 (strain Manfredo): arcB (A2RDJ1)
- Streptococcus pyogenes serotype M6 (strain ATCC BAA-946 / MGAS10394): arcB (Q5XAY4)
- Streptococcus ratti: arcB (Q6TK73)
- Streptococcus suis (strain 05ZYH33): arcB (A4VU03)
- Streptococcus suis (strain 89/1591): arcB (Q8GG79)
- Streptococcus suis (strain 98HAH33): arcB (A4W094)
- Streptococcus uberis (strain ATCC BAA-854 / 0140J): arcB (B9DUY9)
- Streptomyces avermitilis (strain ATCC 31267 / DSM 46492 / JCM 5070 / NBRC 14893 / NCIMB 12804 / NRRL 8165 / MA-4680): argF (Q82KQ4)
- Streptomyces coelicolor (strain ATCC BAA-471 / A3(2) / M145): argF (Q93JF1)
- Sulfolobus acidocaldarius (strain ATCC 33909 / DSM 639 / JCM 8929 / NBRC 15157 / NCIMB 11770): argF (Q4J8Z2)
- Sulfurimonas denitrificans (strain ATCC 33889 / DSM 1251) (Thiomicrospira denitrificans (strain ATCC 33889 / DSM 1251)): argF (Q30TL4)
- Sulfurisphaera tokodaii (strain DSM 16993 / JCM 10545 / NBRC 100140 / 7) (Sulfolobus tokodaii): argF (Q971Y3)
- Sulfurovum sp. (strain NBC37-1): argF (A6QC22)
- Sus scrofa (Pig): OTC (O19072)
- Symbiobacterium thermophilum (strain DSM 24528 / JCM 14929 / IAM 14863 / T): argF (Q67JZ8)
- Synechococcus elongatus (strain ATCC 33912 / PCC 7942 / FACHB-805) (Anacystis nidulans R2): argF (Q935Y4)
- Synechococcus sp. (strain ATCC 27144 / PCC 6301 / SAUG 1402/1) (Anacystis nidulans): argF (Q5N1N8)
- Synechocystis sp. (strain ATCC 27184 / PCC 6803 / Kazusa): argF (Q55497)
- Syntrophotalea carbinolica (strain DSM 2380 / NBRC 103641 / GraBd1) (Pelobacter carbinolicus): argF (Q3A1V3)
- Syntrophus aciditrophicus (strain SB): argF (Q2LT98)
- Thermobifida fusca (strain YX): argF (Q47NE4)
- Thermococcus kodakarensis (strain ATCC BAA-918 / JCM 12380 / KOD1) (Pyrococcus kodakaraensis (strain KOD1)): argF (Q5JI16)
- Thermoplasma acidophilum (strain ATCC 25905 / DSM 1728 / JCM 9062 / NBRC 15155 / AMRC-C165): arcB (Q9HIK9)
- Thermoplasma volcanium (strain ATCC 51530 / DSM 4299 / JCM 9571 / NBRC 15438 / GSS1): arcB (Q97C32)
- Thermosynechococcus vestitus (strain NIES-2133 / IAM M-273 / BP-1): argF (Q8DJW4)
- Thermotoga maritima (strain ATCC 43589 / DSM 3109 / JCM 10099 / NBRC 100826 / MSB8): argF (P96108)
- Thermotoga petrophila (strain ATCC BAA-488 / DSM 13995 / JCM 10881 / RKU-1): argF (A5IN78)
- Thermus thermophilus (strain ATCC BAA-163 / DSM 7039 / HB27): argF (P96134)
- Trametes hirsuta (White-rot fungus) (Coriolus hirsutus): P78605
- Treponema denticola (strain ATCC 35405 / DSM 14222 / CIP 103919 / JCM 8153 / KCTC 15104): arcB (Q73P70)
- Trichormus variabilis (strain ATCC 29413 / PCC 7937) (Anabaena variabilis): argF (Q3MB19)
- Vibrio campbellii (strain ATCC BAA-1116): argF (A7MSD8)
- Vibrio cholerae serotype O1 (strain ATCC 39315 / El Tor Inaba N16961): argF (Q9KP68)
- Vibrio cholerae serotype O1 (strain M66-2): arcB (C3LR49)
- Vibrio parahaemolyticus serotype O3:K6 (strain RIMD 2210633): argF (Q87LF9)
- Vibrio sp. (strain 2693): argF (P96172)
- Vibrio vulnificus (strain CMCP6): argF (Q8DCF5)
- Vibrio vulnificus (strain YJ016): argF (Q7MHF2)
- Wolinella succinogenes (strain ATCC 29543 / DSM 1740 / CCUG 13145 / JCM 31913 / LMG 7466 / NCTC 11488 / FDC 602W) (Vibrio succinogenes): argF (Q7M8B5)
- Yersinia pestis: argI (Q8ZBG8)
- Yersinia pestis (strain Pestoides F): argI (A4TQQ1)
- Yersinia pestis bv. Antiqua (strain Nepal516): argI (Q1CM06)
- Yersinia pseudotuberculosis serotype I (strain IP32953): argI (Q66F14)
- Yersinia pseudotuberculosis serotype O:1b (strain IP 31758): argI (A7FMM5)
